# RAPGEF3
Organism: Homo sapiens
Identifier: O95398
Protein name: Rap guanine nucleotide exchange factor 3

Regulation collected from pathway and interaction resources:
1. GRK2 (G protein-coupled receptor kinase 2) acts on RAPGEF3 [PhosphoSite; PMID 26929333]
2. Signalling regulators without a cited paper, each activates RAPGEF3: ADCY1, LINC01587 [KEGG]; CAMP [Cui2007, Wang]; GNAI1 [KEGG, Wang]; GNAI2, GNAI3 [Wang]
3. GATA3 (Trans-acting T-cell-specific transcription factor GATA-3) induces transcription of RAPGEF3 [HTRI, HTRIdb, DoRothEA confidence D; PMID 19559773]
4. HIF1A (Hypoxia-inducible factor 1-alpha) induces transcription of RAPGEF3 [ExTRI, NTNU.Curated; PMID 22474076]
5. hsa-miR-7-5p targets the mRNA of RAPGEF3 [miRTarBase; PMID 33553184]
6. Small molecules without a cited paper, each acts on RAPGEF3: 42890 [CancerDrugsDB]
7. Phosphorylation at Ser108 by GRK2 [PhosphoSite]

Intercellular roles and location: intracellular, receptor, transmembrane
NetPath pathways: B cell receptor (BCR)